Low Temperature and Cold Stress Significantly Increase Saxitoxins (STXs) and Expression of STX Biosynthesis Genes sxtA4 and sxtG in the Dinoflagellate Alexandrium catenella
Low Temperature and Cold Stress Significantly Increase Saxitoxins (STXs) and Expression of STX Biosynthesis Genes sxtA4 and sxtG in the Dinoflagellate Alexandrium catenella. Hansol Kim, et al. Mar Drugs. 2021 Jun;19(6):291. PMC8224010, F6

A schematic representation of the putative saxitoxin metabolic pathway in Alexandrium catenella. The transcriptional levels of the core genes sxtA4 and sxtG regulate STX biosynthesis and are altered by water temperature. Cold stress upregulated both sxtA4 and sxtG, leading to higher STX production, whereas heat stress downregulated sxtA4 to lower the toxicity. Various analogues were analyzed.
